microRNA: hsa-miR-29c-3p
Species: Rattus norvegicus
Database: miRTarBase
Content: experimentally tested microRNA to target interactions; genes are those of the organism named

Repressed targets with strong evidence (2):
- Col2a1 (collagen type II alpha 1 chain): Luciferase reporter assay; PMID 23467423
- Tpm1 (tropomyosin 1): Luciferase reporter assay; PMID 23467423
